Reaction: methyl-Co(III)-[dimethylamine-specific corrinoid protein] (MNXM1090252) + coenzyme M (MNXM399) = Co(I)-[dimethylamine-specific corrinoid protein] (MNXM1090253) + methyl-coenzyme M (MNXM671)
Not balanced or not checked.
Compounds:
- methyl-Co(III)-[dimethylamine-specific corrinoid protein] (MNXM1090252; rheaG:11122)
- coenzyme M (MNXM399; chebi:58319), C2H5O3S2, charge -1, SMILES O=S(=O)([O-])CCS
- Co(I)-[dimethylamine-specific corrinoid protein] (MNXM1090253; rheaG:11123)
- methyl-coenzyme M (MNXM671; chebi:58286), C3H7O3S2, charge -1, SMILES CSCCS(=O)(=O)[O-]

The same reaction in each source database:
- Rhea: methyl-Co(III)-[dimethylamine-specific corrinoid protein] + coenzyme M = Co(I)-[dimethylamine-specific corrinoid protein] + methyl-coenzyme M + H(+)

Names: [methyl-Co(III) methylamine-specific corrinoid protein]:coenzyme M methyltransferase
EC numbers: 2.1.1.247 ([methyl-Co(III) methylamine-specific corrinoid protein]:coenzyme M methyltransferase)
Source identifiers: Rhea 45216
MetaNetX MNXR168630
